Caption: Schematic representation of sequential molecular mechanisms involved in FLX-induced cholestasis. FLX induces phosphorylation of HSP27 through activation of PKC/P38 (1). Activated p-HSP27 plays a central role in cholestasis; it inhibits ROCK and consequently MYPT1 phosphorylation leading to BC dilatation and cholestasis (2) and activates PI3K/AKT leading to BC dilation and cholestasis through MYPT1 dephosphorylation (3). In parallel to cholestatic insult, activated p-HSP27 could lead to cell resistance and survival through PI3K/AKT pathway activation preventing caspases induction and ROS generation (4). ROCK, Rho-kinase; MLC2, myosin light chain 2; MYPT1, myosin phosphatase target subunit 1; BC, bile canaliculi; ZO-1, zona occludens-1 protein; PKC, protein kinase C; P38, p38 mitogen-activated protein kinase; PI3K, phosphoinositide 3-kinase; AKT, protein kinase B; HSP27, heat shock protein 27; PKD, protein kinase D; ROS, reactive oxygen species; MAPKAPK, mitogen-activated protein kinase-activated protein kinase.
Paper: Penicillinase-resistant antibiotics induce non-immune-mediated cholestasis through HSP27 activation associated with PKC/P38 and PI3K/AKT signaling pathways. Audrey Burban, et al. Sci Rep. 2017;7:1815. PMC5431934, F9
Pathway figure: Sequential molecular mechanisms involved in FLX-induced cholestasis
